Drug: Fenofibrate and simvastatin
KEGG drug D10857
Also called: Cholib (TN)

## Properties
Component: Fenofibrate, Simvastatin

## Efficacy
Antihyperlipidemic

## Classification
Anatomical Therapeutic Chemical (ATC) classification > C CARDIOVASCULAR SYSTEM > C10 LIPID MODIFYING AGENTS > C10B LIPID MODIFYING AGENTS, COMBINATIONS > C10BA Combinations of various lipid modifying agents > C10BA04 Simvastatin and fenofibrate
New drug approvals in Europe [br08329.html] > European public assessment reports (EPAR) authorised medicine

## Comment
ATC code: C10BA04

## Cross-references
PubChem: 319902657
